Pathway figure: Calvin Cycle Pathway associated with gene expressions
Paper: PathMAPA: a tool for displaying gene expression and performing statistical tests on metabolic pathways at multiple levels for Arabidopsis. Deyun Pan, et al. BMC Bioinformatics. 2003;4:56-56. PMC302111, F3

Caption: Calvin Cycle Pathway associated with gene expressions. The green ellipse is EC number, colored rectangular box is gene expression computed as the mean value of the probes that belong to the EC number. The long text box near EC 5.1.3.1 is the tool tip showing the enzyme name of EC 5.1.3.1. The user can click EC to open a new page to explore the enzyme details.
